perchlorate
Xenopus laevis, Comparative Toxicogenomics Database, MeSH C494474

Perchlorate results in decreased expression of mRNA:
- ACTA1, ADAM11, ADCYAP1R1, ADH4, APP, ARG1, ASL, ATP2A1, BIRC5, CALB1, CAMK2B, CASP1.L, CCNA1, CCNA2, CCNE1.L, CCNH, CDK7, CLCN3, COL1A2, CORO1C, CRHR1, CRYGM1, CSK, CSNK1A1, CTBP, DLL3, DLX2, DUSP1, FABP2, FAP, FOSL2.L, HDAC1.L, HSP30, ID2, INA, ING2, KATNA1, KIF2C, LDHBA, LMNB1, MCM2, MCM4, MKNK1, MMP2, MOS, MYBL2, MYC, MYT1, NCS1, NEDD8, NEUROG2.L, NFIB, NFIC, NPR3, NPY, NR3C2, NTRK2, PCSK2, POLG, PPARG, PPP3CA, PRLR.L, PSMA2, RPL35A, SCNN1A, TACC3, THDL18.S, THRB, TIMP3, TMEFF1, TRIP4, UBE2I, XPAC, YBX3 (PMID 17403546)
- CLDN6, GAS6, KLF9.L, PCNA (PMID 18801409)
- FOXD1, MT4, TSHB (PMID 17399805)

Perchlorate results in increased expression of mRNA:
- ACTC1, ALDOC, APP, ARG1, BETATUB56D, BTG1, CAMK2B, CASP1.L, CASP3, CCT3, CLCN6, CNTN1, GAPDH, GRB2, HBB, HMGN3, JUN, LDHA.L, LMNB1, MBP, MCM5, MSI1, NPY, PCNA, POLB, RAB5D.L, REST, SPARC, TMEFF1, XNF7.L (PMID 17403546)
- ASNS, BCL2L1, CAT, COPA, DDIT3, DIO2, EIF4E, ERO1A, ETF1, GADD45G, GSPT1.S, GSPT2, GSTM2, HIF1A, HSPD1, NOLC1, RAB5A, RAB7, SAR1A, SESN1, SLC5A5, SOD2, TMED2, TSHB-A, XBP1 (PMID 18801409)
- CCNH, COL1A2, CORO1C, DNMT1, FOXD1, GLI2, MT4, NCOA2, NKX2-2, PABPC1, PIK3CA, POU2F1, RACK1, TPM4.S (PMID 17399805)
- THRA (PMID 16289343)
